Role and mechanism of miR-29a in metabolic adaptation
New Insights into the Role of miR-29a in Hepatocellular Carcinoma: Implications in Mechanisms and Theragnostics. Ya-Ling Yang, et al. J Pers Med. 2021 Mar;11(3):219. PMC8003318, Figure 4

Role and mechanism of miR-29a in metabolic adaptation. Graphic illustration of miR-29a signaling pathway on metabolic adaptation in the context of tumor growth and metastasis. The PMID of references of interest are indicated above the corresponding genes.

Text mining of the figure suggests these Homo sapiens genes: LINC00473, SPARC, ROBO1, SIRT1
